Protein: DYNLT1 (dynein light chain Tctex-type 1)
Species: Bos taurus
Database: PhosphoSitePlus regulatory sites
Protein type: Microtubule-binding; Motility/polarity/chemotaxis; Motor
UniProt: P63171

Modified sites with a known effect (1):
- T94 phosphorylation: SSTDGSCtVRWENKT | domain Tctex-1 | function: molecular association, regulation | process: endocytosis, induced | protein binding: Arp3 (disrupted) | note: Cdc42 activation, ciliary resorption | PMID 28607034
